Organisms with evidence: Agrobacterium fabrum str. C58, Corynebacterium glutamicum, Leptospira meyeri, Saccharomyces cerevisiae, Corynebacterium glutamicum ATCC 13032
Source: MetaCyc

Reaction steps:
1. L-homoserine + acetyl-CoA <=> O-acetyl-L-homoserine + coenzyme A (EC 2.3.1.31)
   enzyme: homoserine O-acetyltransferase [Agrobacterium tumefaciens], encoded by metA (Atu2718)
   enzyme: homoserine O-acetyltransferase [Corynebacterium glutamicum], encoded by metX (Cgl0652)
   enzyme: homoserine O-acetyltransferase [Leptospira meyeri], encoded by metX (P94891)
   enzyme: homoserine O-acetyltransferase, gene not recorded; inhibited by L-selenomethionine, L-methionine, trifluoromethionine, α-methylmethionine, S-adenosyl-L-methionine (noncompetitive), L-ethionine
   enzyme: homoserine O-acetyltransferase [Saccharomyces cerevisiae], encoded by met2 (YNL277W); inhibited by L-homocysteine, S-adenosyl-L-methionine, L-cysteine, O-acetyl-L-serine, O-succinyl-L-homoserine, O-phospho-L-homoserine, penicillamine, S-adenosyl-L-homocysteine, O-acetyl-L-homoserine
2. O-acetyl-L-homoserine + hydrogen sulfide <=> H+ + L-homocysteine + acetate (EC 2.5.1.49)
   enzyme: O-acetylhomoserine sulfhydrylase [Leptospira meyeri], encoded by metY (P94890); inhibited by S-adenosyl-L-methionine, L-methionine
   enzyme: O-acetylhomoserine sulfhydrylase [Corynebacterium glutamicum], encoded by metY (Cgl0653)
   enzyme: O-acetylhomoserine sulfhydrylase, gene not recorded; cofactors: pyridoxal 5'-phosphate; inhibited by L-homoserine, O-acetyl-L-serine, L-methionine
   enzyme: O-acetylhomoserine sulfhydrylase [Saccharomyces cerevisiae], encoded by met17 (YLR303W); cofactors: pyridoxal 5'-phosphate; inhibited by L-methionine (competitive), L-homoserine (competitive), O-succinyl-L-homoserine (competitive), L-penicillamine, semicarbazide, phenylhydrazine, hydroxylamine

Genes (5): metA, metX, met2, metY, met17

Pathway name: L-homocysteine biosynthesis

Identifier: PWY-5344
Pathway class: Other Amino Acid Biosynthesis
Part of: L-methionine biosynthesis III; superpathway of L-methionine biosynthesis (by sulfhydrylation); superpathway of L-cysteine biosynthesis (fungi); superpathway of sulfur amino acid biosynthesis (Saccharomyces cerevisiae)
Linked pathways: L-homoserine -> L-homoserine biosynthesis
Expected taxonomic range: Fungi; Bacteria
